Sumoylation promotes the stability of cGas and Sting and regulates the kinetics of the response to a DNA virus
Multifaceted roles of TRIM38 in innate immune and inflammatory responses. Ming-Ming Hu, et al. Cell Mol Immunol. 2017 Apr;14(4):331-338. PMC5380946, F2

Sumoylation promotes the stability of cGas and Sting and regulates the kinetics of the response to a DNA virus. In uninfected or early-infected cells, cGas and Sting are sumoylated, which promotes their stability and activation by inhibiting K48-linked polyubiquitin-proteasomal and chaperone-mediated degradation (CMA) pathways, respectively, thus promoting an efficient innate immune response to a DNA virus. In the late phase of viral infection, Senp2 mediates the desumoylation of cGas and Sting, leading to their degradation by the proteasomal pathway and CMA, respectively, therefore turning off the innate immune response.

Automatic matches of the figure's words to Homo sapiens gene names (unchecked): SENP2, TRIM38, IRF3
